L-leucine biosynthesis in Pseudomonas putida (strain W619)

Class: Amino-acid biosynthesis

Sub-pathway: L-leucine from 3-methyl-2-oxobutanoate
Step 1 of 4: 2-isopropylmalate synthase, gene leuA (PputW619_4199), UniProt B1JDI2, EC 2.3.3.13
  3-methyl-2-oxobutanoate + acetyl-CoA + H2O = (2S)-2-isopropylmalate + CoA + H(+) [RHEA:21524]
  Cofactors: Mg(2+)
  Location: Cytoplasm
  Function: Catalyzes the condensation of the acetyl group of acetyl-CoA with 3-methyl-2-oxobutanoate (2-ketoisovalerate) to form 3-carboxy-3-hydroxy-4-methylpentanoate (2-isopropylmalate).
  Evidence for the pathway: by sequence model
Step 2 of 4: 3-isopropylmalate dehydratase large subunit, gene leuC (PputW619_1548), UniProt B1J530, EC 4.2.1.33
  (2R,3S)-3-isopropylmalate = (2S)-2-isopropylmalate [RHEA:32287]
  Cofactors: [4Fe-4S] cluster
  Evidence for the pathway: by sequence model
Step 2 of 4: 3-isopropylmalate dehydratase small subunit, gene leuD (PputW619_1549), UniProt B1J531, EC 4.2.1.33
  (2R,3S)-3-isopropylmalate = (2S)-2-isopropylmalate [RHEA:32287]
  Function: Catalyzes the isomerization between 2-isopropylmalate and 3-isopropylmalate, via the formation of 2-isopropylmaleate.
  Evidence for the pathway: by sequence model
